# Reactive hypoglycemia
Organism: Homo sapiens
Source: DisGeNet, disease

Members (10):
CACNA1C, GSR, HNF1A, IGF2, IL1B, INS, PPARA, SERPINA1, SOD2, TNF